Automatic matches of the figure's words to Homo sapiens gene names (unchecked): HAND2-AS1, WT1-AS, HULC, PVT1, MIR503HG, PICART1, FER1L4, SNHG6, HCG11, PCAT1, MEG3, CASP3, BAD, MIR608, XIAP, CASP9, FADD, ZEB2-AS1, BID, HTRA2, FAS, MCL1, BAX, BMF, ENDOG, BANCR, TUG1, HRK, ATM, ATR, SIRT2, ING2, MIR384, MIR593

Caption: A schematic representation of the role of non-coding RNAs in triggering the mitochondrial pathway of apoptosis in human lung cancer. The Bcl-2 family of proteins could play an effective role in modulating apoptosis via regulating mitochondrial cascade. The anti-apoptotic proteins Bcl-2 and Bcl-xL are located in the exterior part of mitochondrial wall and can suppress cytochrome c release. The pro-apoptotic Bcl-2 proteins Bax, Bad, Bim, and Bid could be located in the cytosol but may be transferred to mitochondria following induction of death signaling pathway, where they could elevate the release of cytochrome c (, ). The mitochondrial cascade of apoptosis could be considered as the most commonly deregulated form of cell death in a variety of human cancers. Furthermore, aberrant expression of various non-coding RNAs could have a crucial part in dysregulating the mitochondrial pathway of apoptosis in lung cancer.
Paper: The Impact of lncRNAs and miRNAs on Apoptosis in Lung Cancer. Soudeh Ghafouri-Fard, et al. Front Oncol. 2021;11:714795. PMC8335161, F1
Pathway figure: Impact of lncRNAs and miRNAs on Apoptosis in Lung Cancer
